MNXR147290: acyl-[acyl-carrier-protein]:NAD+ oxidoreductase

Reaction: NADH + a trans-2-enoyl-[acyl-carrier protein] = Acyl-[acyl-carrier protein] + NAD(+)
Not balanced or not checked.
Compounds:
- NADH (MNXM10; chebi:57945), C21H27N7O14P2, charge -2, SMILES NC(=O)C1=CN([C@@H]2O[C@H](COP(=O)([O-])OP(=O)([O-])OC[C@H]3O[C@@H](N4C=NC5=C4N=CN=C5N)[C@H](O)[C@@H]3O)[C@@H](O)[C@H]2O)C=CC1
- a trans-2-enoyl-[acyl-carrier protein] (MNXM162559; metacycM:TRANS-D2-ENOYL-ACP), C18H28N3O9PS*3, charge -1, SMILES [*]C/C=C/C(=O)SCCNC(=O)CCNC(=O)[C@H](O)C(C)(C)COP(=O)([O-])OC[C@H](N[*])C([*])=O
- Acyl-[acyl-carrier protein] (MNXM729096; seedM:cpd11628)
- NAD(+) (MNXM8; chebi:57540), C21H26N7O14P2, charge -1, SMILES NC(=O)C1=CC=C[N+]([C@@H]2O[C@H](COP(=O)([O-])OP(=O)([O-])OC[C@H]3O[C@@H](N4C=NC5=C4N=CN=C5N)[C@H](O)[C@@H]3O)[C@@H](O)[C@H]2O)=C1
EC numbers: 1.3.1.9 (enoyl-[acyl-carrier-protein] reductase (NADH))

The same reaction in each source database:
- ModelSEED rxn05994 (acyl-[acyl-carrier-protein]:NAD+ oxidoreductase; NADH-enoyl acyl carrier protein reductase; NADH-specific enoyl-ACP reductase; R01403; acyl-[acyl-carrier protein]:NAD+ oxidoreductase; enoyl-ACP reductase; enoyl-[acyl carrier protein] reductase; enoyl-[acyl-carrier-protein] reductase (NADH)): NAD + Acyl-[acyl-carrier protein] = NADH + H+ + trans-2,3-Dehydroacyl-[acyl-carrier protein]
- ModelSEED rxn37891 (1.3.1.9-RXN.d; NADH-enoyl acyl carrier protein reductase; NADH-specific enoyl-ACP reductase; acyl-[acyl-carrier protein]:NAD+ oxidoreductase; acyl-[acyl-carrier-protein]:NAD+ oxidoreductase; enoyl-ACP reductase; enoyl-[acyl carrier protein] reductase; enoyl-[acyl-carrier-protein] reductase (NADH)): NAD + Acyl-[acyl-carrier protein] = NADH + H+ + trans-2,3-Dehydroacyl-[acyl-carrier protein]
